probable major facilitator superfamily (MFS) transporter probable MFS transporter (PA0246)

Organism: Pseudomonas aeruginosa PAO1
Location: Cytoplasmic Membrane
General function: transmembrane transport, transport

Gene Ontology
Component: integral component of membrane
Process: transmembrane transport; transport